Automatic matches of the figure's words to Homo sapiens gene names (unchecked): VASP, ENSA, ARPP19
Automatic matches of the figure's words to Mus musculus gene names (unchecked): Vasp, Ensa, Arpp19

Caption: Model of PP2A regulation by S67/S62-phosphorylated ENSA/ARPP19 in human platelets and the impact of PKA/PKG on it. Human platelets contain the two closely related, but distinct proteins ENSA and ARPP19, which are phosphorylated (at S67/62) by MASTL (or a MASTL-like kinase) and then potently inhibit certain PP2A variants, leading to an increase in protein phosphorylation. PP2A enzymes are heterotrimers and may have more than 14 different isozymes in human platelets due to the heterogeneity of the B-subunit. One of them, B56δ, is phosphorylated by PKA, which activates the corresponding heterotrimer, leading to decreased protein phosphorylation. Both platelet PKA and PKG strongly phosphorylate ENSA/ARPP19 at their C-terminus (S109/S104), but the functional consequence of this phosphorylation remains to be elucidated. Platelet PKA/PKG also antagonize MASTL-mediated phosphorylation of ENSA/ARPP19 (S67/S62), but the mechanism needs to be elucidated. PP2A can reduce the phosphorylation of the major PKA subtrate VASP (at S157, S239) and thereby antagonize the PKA pathway. The PP2A family in platelets, which can be potently inhibited by low-dose okadaic acid, dephosphorylates many platelet phosphoproteins as partially shown here. PP2A-mediated dephosphorylation antagonizes the effects of many serine/threonine protein kinases including MAPKs, PKA, PKG and their substrates.
Paper: The Cell Cycle Checkpoint System MAST(L)-ENSA/ARPP19-PP2A is Targeted by cAMP/PKA and cGMP/PKG in Anucleate Human Platelets. Elena J. Kumm, et al. Cells. 2020 Feb;9(2):472. PMC7072724, F8
Pathway figure: PP2A regulation by S67/S62-phosphorylated ENSA/ARPP19 in human platelets and the impact of PKA/PKG on it
